carotenoid cleavage

Organisms with evidence: Homo sapiens, Arabidopsis thaliana, Oryza sativa, Bixa orellana, Crocus sativus
Source: MetaCyc

Identifier: PWY-6806
Synonyms: apocarotenoid biosynthesis
Pathway class: Metabolic Clusters; Terpenoid Degradation
Expected taxonomic range: Cyanobacteriota; Opisthokonta; Rhodophyta; Viridiplantae

Reaction steps:
1. β-carotene + oxygen => all-trans-10'-apo-β-carotenal + β-ionone (EC 1.13.11.71; RXN-10741)
   enzyme: β,β-carotene-9',10'-cleaving dioxygenase [Homo sapiens], encoded by BCO2 (Q9BYV7)
2. all-trans-10'-apo-β-carotenal + oxygen => 13-apo-β-carotenone + (2E,4E,6E)-4-methylocta-2,4,6-trienedial (EC 1.13.11.70; RXN-12393)
   enzyme: all-trans-β-apo-10'-carotenal cleavage dioxygenase [Arabidopsis thaliana], encoded by CCD8 (At4g32810)
3. all-trans-10'-apo-β-carotenal + oxygen => β-ionone + 4,9-dimethyldodeca-2,4,6,8,10-pentaene-1,12-dial (EC 1.13.11.71; RXN-14334)
   enzyme: all-trans-10'-apo-β-carotenal dioxygenase [Arabidopsis thaliana], encoded by CCD1 (At3g63520)
   follows step 1
4. lutein + 2 oxygen => 3-hydroxy-β-ionone + 3-hydroxy-9-apo-δ-caroten-9-one + 4,9-dimethyldodeca-2,4,6,8,10-pentaene-1,12-dial (EC 1.13.11.71; RXN-7884)
   enzyme: lutein dioxygenase [Arabidopsis thaliana], encoded by CCD1 (At3g63520)
5. zeaxanthin + 2 oxygen => 2 3-hydroxy-β-ionone + 4,9-dimethyldodeca-2,4,6,8,10-pentaene-1,12-dial (EC 1.13.11.71; RXN-7885)
   enzyme: zeaxanthin dioxygenase [Arabidopsis thaliana], encoded by CCD1 (At3g63520)
   enzyme: zeaxanthin dioxygenase [Oryza sativa], encoded by CCD1 (Q0ILK1)
6. violaxanthin + 2 oxygen => 2 5,6-epoxy-3-hydroxy-9-apo-β-caroten-9-one + 4,9-dimethyldodeca-2,4,6,8,10-pentaene-1,12-dial (EC 1.13.11.71; RXN-7886)
   enzyme: violaxanthin dioxygenase [Arabidopsis thaliana], encoded by CCD1 (At3g63520)
7. all-trans-lycopene + 2 oxygen => 2 sulcatone + bixin aldehyde (EC 1.13.12.-; RXN-8236)
   enzyme: lycopene cleavage oxygenase [Bixa orellana], encoded by LCD (Q70YP8)
8. zeaxanthin + 2 oxygen => 8',8-diapocarotene-8',8-dial + 2 3β-hydroxy-β-cyclocitral (EC 1.13.11.84; RXN-8469)
   enzyme: zeaxanthin 7,8-dioxygenase [Crocus sativus], encoded by CCD2 (B7SNW1); located in cytosol
9. all-trans-lycopene + 2 oxygen => pseudoionone + 10',6-diapocarotene-10',6-dial + sulcatone (RXN-12396)
   enzyme: lycopene dioxygenase [Oryza sativa], encoded by CCD1 (Q0ILK1)
10. all-trans-lycopene + 2 oxygen => 8',10-diapocarotene-8',10-dial + pseudoionone + geranial (RXN-12395)
   enzyme: lycopene dioxygenase [Oryza sativa], encoded by CCD1 (Q0ILK1)
11. all-trans-lycopene + 2 oxygen => 4,9-dimethyldodeca-2,4,6,8,10-pentaene-1,12-dial + 2 pseudoionone (RXN-12394)
   enzyme: lycopene dioxygenase [Oryza sativa], encoded by CCD1 (Q0ILK1)

Genes (5): BCO2, CCD8, CCD1, LCD, CCD2
